Curated chemical-gene interactions, Comparative Toxicogenomics Database
Organism: Xenopus laevis

The compound results in decreased expression of mRNA:
- ACTA1, ADAM11, ADCYAP1R1, ADH4, ALDOC, APP, ARG1, ASL, ATP2A1, BIRC5, CALB1, CAMK2B, CASP1.L, CCNA1, CCNA2, CCNE1.L, CCNH, CDK7, CLCN3, COL1A2, CRHR1, CRYGM1, CSK, CSNK1A1, CTBP, DLL3, DLX2, FABP2, FAP, FOSL2, HDAC1.L, HMGN3, HSP30, ID2, INA, ING2, KATNA1, KIF2C, LDHBA, LMNB1, MBP, MCM4, MKNK1, MMP2, MOS, MYBL2, MYC, MYT1, NEDD8, NEUROG2.L, NFIB, NFIC, NPR3, NPY, NR3C2, NTRK2, PCSK2, POLG, PPARG, PPP3CA, PRLR.L, PSMA2, RAB5D.L, RPL35A, SCNN1A, TACC3, THDL18.S, THRB, TIMP3, TMEFF1, TRIP4, UBE2I, XPAC, YBX3 (PMID 17403546)
- DNMT1, TSHB (PMID 17399805)
- THRA (PMID 16289343)

The compound results in increased expression of mRNA:
- ACTC1, APP, ARG1, BETATUB56D, BTG1, CAMK2B, CASP1.L, CASP3, CCT3, CLCN5, CNTN1, DUSP1, GAPDH, GRB2, HBB, JUN, LDHA.L, LDHBA, LMNB1, MCM2, MCM5, MSI1, NCS1, NPY, PCNA, POLB, REST, SPARC, XNF7.L (PMID 17403546)
- CCNH, COL1A2, CORO1C, FOXD1, GLI2, MT4, NCOA2, NKX2-2, PABPC1, PIK3CA, POU2F1, RACK1, TPM4.S (PMID 17399805)

Compound: Methimazole (MeSH D008713)
